# NAD(P)H:FMN oxidoreductase
KEGG ortholog K13562
Symbol: btrV, btrU
EC: 1.5.1.-

Reactions catalysed
- Reduced FMN + NAD+ <=> FMN + NADH + H+ (R05705)
- Reduced FMN + NADP+ <=> FMN + NADPH + H+ (R05706)

Pathways
- Neomycin, kanamycin and gentamicin biosynthesis (map00524)
- Biosynthesis of secondary metabolites (map01110)

Cross-references
- COG: COG2249

References
- Kudo F et al. Extended sequence and functional analysis of the butirosin biosynthetic gene cluster in Bacillus circulans SANK 72073. J Antibiot (Tokyo) 58:373-9 (2005) doi:10.1038/ja.2005.47
- Kudo F and Eguchi T. Biosynthetic enzymes for the aminoglycosides butirosin and neomycin. Methods Enzymol 459:493-519 (2009) doi:10.1016/S0076-6879(09)04620-5
- Li Y et al. Biosynthesis of the unique amino acid side chain of butirosin: possible protective-group chemistry in an acyl carrier protein-mediated pathway. Chem Biol 12:665-75 (2005) doi:10.1016/j.chembiol.2005.04.010
